Text mining of the figure suggests these Homo sapiens genes: PDK1, TSC2, RHEB, RICTOR, MLST8, EIF4E

Caption: Signaling through a transmembrane receptor activates the PI3K signaling network to phosphorylate Akt and promote cell proliferation and invasion through mTOR. Multiple feedback loops exist within this signaling cascade, and a number of inhibitors are in development to target this pathway in cancer.
Paper: Mammalian target of rapamycin, Akt, and phosphatidylinositol 3-kinase signaling. Sumanta K. Pal, et al. J Thorac Oncol. ;5(12 Suppl 6):S487-S489. PMC3192015, F1
Pathway figure: Mammalian target of rapamycin, Akt, and phosphatidylinositol 3-kinase signaling
